Organism: Homo sapiens

Regulation collected from pathway and interaction resources:
1. FOXP3 (Forkhead box protein P3) regulates transcription of [this gene product] [HTRIdb; PMID 20554955]

Intercellular roles and location: intracellular

Target: CTTNBP2
Identifier: Q8WZ74
Protein name: Cortactin-binding protein 2